Peptidoglycan biosynthesis in Zymomonas mobilis subsp. mobilis (strain ATCC 31821 / ZM4 / CP4)

Class: Cell wall biogenesis

Member: D-alanine--D-alanine ligase, gene ddl (ZMO0834), UniProt Q9RNM9, EC 6.3.2.4
  2 D-alanine + ATP = D-alanyl-D-alanine + ADP + phosphate + H(+) [RHEA:11224]
  Cofactors: Mg(2+), Mn(2+)
  Location: Cytoplasm
  Evidence for the pathway: by sequence model
Member: Phospho-N-acetylmuramoyl-pentapeptide-transferase, gene mraY (ZMO0828), UniProt P56834, EC 2.7.8.13
  UDP-N-acetyl-alpha-D-muramoyl-L-alanyl-gamma-D-glutamyl-meso-2,6-diaminopimeloyl-D-alanyl-D-alanine + di-trans,octa-cis-undecaprenyl phosphate = di-trans,octa-cis-undecaprenyl diphospho-N-acetyl-alpha-D-muramoyl-L-alanyl-D-glutamyl-meso-2,6-diaminopimeloyl-D-alanyl-D-alanine + UMP [RHEA:28386]
  Cofactors: Mg(2+)
  Location: Cell inner membrane; Multi-pass membrane protein
  Function: Catalyzes the initial step of the lipid cycle reactions in the biosynthesis of the cell wall peptidoglycan: transfers peptidoglycan precursor phospho-MurNAc-pentapeptide from UDP-MurNAc-pentapeptide onto the lipid carrier undecaprenyl phosphate, yielding undecaprenyl-pyrophosphoryl-MurNAc-pentapeptide, known as lipid I.
  Evidence for the pathway: by sequence model
Member: UDP-N-acetylglucosamine 1-carboxyvinyltransferase, gene murA (ZMO1724), UniProt Q5NLR2, EC 2.5.1.7
  phosphoenolpyruvate + UDP-N-acetyl-alpha-D-glucosamine = UDP-N-acetyl-3-O-(1-carboxyvinyl)-alpha-D-glucosamine + phosphate [RHEA:18681]
  Location: Cytoplasm
  Evidence for the pathway: by sequence model
Member: UDP-N-acetylenolpyruvoylglucosamine reductase, gene murB (ZMO0833), UniProt Q9RNM8, EC 1.3.1.98
  UDP-N-acetyl-alpha-D-muramate + NADP(+) = UDP-N-acetyl-3-O-(1-carboxyvinyl)-alpha-D-glucosamine + NADPH + H(+) [RHEA:12248]
  Cofactors: FAD
  Location: Cytoplasm
  Function: Cell wall formation.
  Evidence for the pathway: by sequence model
Member: UDP-N-acetylmuramate--L-alanine ligase, gene murC (ZMO0832), UniProt Q9RNM7, EC 6.3.2.8
  UDP-N-acetyl-alpha-D-muramate + L-alanine + ATP = UDP-N-acetyl-alpha-D-muramoyl-L-alanine + ADP + phosphate + H(+) [RHEA:23372]
  Location: Cytoplasm
  Evidence for the pathway: by sequence model
Member: UDP-N-acetylmuramoylalanine--D-glutamate ligase, gene murD (ZMO0829), UniProt Q5NPA7, EC 6.3.2.9
  UDP-N-acetyl-alpha-D-muramoyl-L-alanine + D-glutamate + ATP = UDP-N-acetyl-alpha-D-muramoyl-L-alanyl-D-glutamate + ADP + phosphate + H(+) [RHEA:16429]
  Location: Cytoplasm
  Function: Cell wall formation. Catalyzes the addition of glutamate to the nucleotide precursor UDP-N-acetylmuramoyl-L-alanine (UMA).
  Evidence for the pathway: by sequence model
Member: UDP-N-acetylmuramoyl-L-alanyl-D-glutamate--2,6-diaminopimelate ligase, gene murE (ZMO0826), UniProt Q9RNM2, EC 6.3.2.13
  UDP-N-acetyl-alpha-D-muramoyl-L-alanyl-D-glutamate + meso-2,6-diaminopimelate + ATP = UDP-N-acetyl-alpha-D-muramoyl-L-alanyl-gamma-D-glutamyl-meso-2,6-diaminopimelate + ADP + phosphate + H(+) [RHEA:23676]
  Cofactors: Mg(2+)
  Location: Cytoplasm
  Function: Catalyzes the addition of meso-diaminopimelic acid to the nucleotide precursor UDP-N-acetylmuramoyl-L-alanyl-D-glutamate (UMAG) in the biosynthesis of bacterial cell-wall peptidoglycan.
  Evidence for the pathway: by sequence model
Member: UDP-N-acetylglucosamine--N-acetylmuramyl-(pentapeptide) pyrophosphoryl-undecaprenol N-acetylglucosamine transferase, gene murG (ZMO0831), UniProt Q9RNM6, EC 2.4.1.227
  di-trans,octa-cis-undecaprenyl diphospho-N-acetyl-alpha-D-muramoyl-L-alanyl-D-glutamyl-meso-2,6-diaminopimeloyl-D-alanyl-D-alanine + UDP-N-acetyl-alpha-D-glucosamine = di-trans,octa-cis-undecaprenyl diphospho-[N-acetyl-alpha-D-glucosaminyl-(1->4)]-N-acetyl-alpha-D-muramoyl-L-alanyl-D-glutamyl-meso-2,6-diaminopimeloyl-D-alanyl-D-alanine + UDP + H(+) [RHEA:31227]
  Location: Cell inner membrane; Peripheral membrane protein; Cytoplasmic side
  Function: Cell wall formation. Catalyzes the transfer of a GlcNAc subunit on undecaprenyl-pyrophosphoryl-MurNAc-pentapeptide (lipid intermediate I) to form undecaprenyl-pyrophosphoryl-MurNAc-(pentapeptide)GlcNAc (lipid intermediate II).
  Evidence for the pathway: by sequence model
